# aminomethyltransferase (Aminomethyltransferase, gcvT, UniProt P27248)

Organism: Escherichia coli K-12
EC: 2.1.2.10

## Reactions catalysed
S-Aminomethyldihydrolipoylprotein; + Tetrahydrofolic acid <=> 5,10-Methylene-THF + Ammonia + dihydrolipoylprotein
Water + 5,10-Methenyltetrahydrofolic acid => N5-Formyl-THF

## Reactions it takes part in
aminomethyltransferase => aminomethyltransferase

## Function
Involved in aminomethyltransferase activity. The glycine cleavage system catalyzes the degradation of glycine.